Kinetic measurements of one enzymatic reaction
Homo sapiens: kynurenine---oxoglutarate transaminase (EC 2.6.1.7), AADAT (Q8N5Z0). Source: Substrate specificity and structure of human aminoadipate aminotransferase/kynurenine aminotransferase II (PMID 18620547).
  forward direction; cofactor Pyridoxal phosphate; rate law Michaelis-Menten; recombinant; pH 7.4, 37 °C; concentration(unknown compound) 0.04 mg/ml, concentration(Pyridoxal phosphate) 4e-05 M, kcat/Km(L-Leucine) 935 M^-1 s^-1, concentration(L-Leucine) 0.00047 to 0.03 M, concentration(Glyoxylate) 0.03 M, Km(L-Leucine) 0.0051 ± 0.003 M, kcat 4.75 ± 1.173 s^-1

Reaction: L-Leucine + Glyoxylate <-> Glycine + 4-Methyl-2-oxopentanoate (SABIO-RK)
MetaNetX Reaction: MNXR132488